A KEGG ortholog group

The ortholog described above: polyporopepsin
KEGG ortholog K28941
EC: 3.4.23.29
